fatty-acid peroxygenase
Rhea reaction RHEA:48384

Enzyme classification: EC 1.11.2.4, fatty-acid peroxygenase
Equation: a 2,3-saturated fatty acid + H2O2 = a 3-hydroxy fatty acid + H2O
Left side:
- a 2,3-saturated fatty acid [2,3-saturated fatty acid(1−)]: CHEBI:76928; formula C3H4O2R, charge -1; SMILES *CCC(=O)[O-]
- H2O2 [hydrogen peroxide]: CHEBI:16240; formula H2O2, charge 0; SMILES OO
Right side:
- a 3-hydroxy fatty acid [3-hydroxy fatty acid anion]: CHEBI:84196; formula C3H4O3R, charge -1; SMILES *C(O)CC(=O)[O-]
- H2O [water]: CHEBI:15377; formula H2O, charge 0; SMILES O
Reaction SMILES (left to right): *CCC(=O)[O-].[H]OO[H]>>*C(O)CC(=O)[O-].[H]O[H]
Status: approved, chemically balanced.
Cross-references: KEGG R09741; MetaCyc RXN-11820
General form of 1 reaction(s):
- tetradecanoate + H2O2 = (3R)-hydroxytetradecanoate + H2O (RHEA:46024)

Enzymes curated in Swiss-Prot (2 proteins, 2 organisms):
- Bacillus methanolicus (strain MGA3 / ATCC 53907): cypC, Fatty-acid peroxygenase (I3DZK9; experimental; PMID:30119014)
- Bacillus subtilis (strain 168): cypC, Fatty-acid peroxygenase (O31440; physiological direction left-to-right; experimental; PMID:10529095)

Literature: PMID:20490877, PMID:8647293, PMID:15062772, PMID:10920253, PMID:12519760, PMID:9644252, PMID:11827534, PMID:10529095
